# Deleted entry
EC 1.6.5.11
Class: Oxidoreductases > Acting on NADH or NADPH > With a quinone or similar compound as acceptor

## Reactions in KEGG
Acceptor + NADH + H+ <=> Reduced acceptor + NAD+ (R00281)

## Comment
Deleted entry: NADH dehydrogenase (quinone). Identical to EC 1.6.5.9, NADH:quinone reductase (non-electrogenic)

## History
EC 1.6.5.11 created 1972 as EC 1.6.99.5, transferred 2015 to EC 1.6.5.11, deleted 2019
